Ligand: PDX1
Organism: Homo sapiens
Protein name: Pancreas/duodenum homeobox protein 1

Receptors in cell-cell communication lists:
- SLC2A2 (Solute carrier family 2, facilitated glucose transporter member 2): listed by CellTalkDB, Cellinker (via LIANA), LIANA consensus, LRdb, OmniPath ligrecextra, iTALK; PMID 32196115, 8923459